prolylleucine
Danio rerio, Comparative Toxicogenomics Database, MeSH C018170

Effects on cell and tissue processes:
- [[Cadmium co-treated with [Polyvinyl Chloride results in increased abundance of Microplastics]] affects metabolic process] which results in decreased abundance of prolylleucine, in Intestines (PMID 39288879)
- [[Polypropylenes results in increased abundance of Microplastics] which affects metabolic process] which results in decreased abundance of prolylleucine, in Intestines (PMID 39288879)
- [[Polyvinyl Chloride results in increased abundance of Microplastics] which affects metabolic process] which results in decreased abundance of prolylleucine, in Intestines (PMID 39288879)
